Reaction: CMP (MNXM1103302) + Phosphatidylethanolamine (homo sapiens, C16:0, C16:0) (MNXM147588) = CDP-ethanolamine (MNXM1103456) + Diacylglycerol (homo sapiens, C16:0, C16:0) (MNXM145894)
Not balanced or not checked.
Compounds:
- CMP (MNXM1103302; chebi:60377), C9H12N3O8P, charge -2, SMILES NC1=NC(=O)N([C@@H]2O[C@H](COP(=O)([O-])[O-])[C@@H](O)[C@H]2O)C=C1
- Phosphatidylethanolamine (homo sapiens, C16:0, C16:0) (MNXM147588; biggM:pe_hs_16_0_16_0)
- CDP-ethanolamine (MNXM1103456; chebi:57876), C11H19N4O11P2, charge -1, SMILES NC1=NC(=O)N([C@@H]2O[C@H](COP(=O)([O-])OP(=O)([O-])OCC[NH3+])[C@@H](O)[C@H]2O)C=C1
- Diacylglycerol (homo sapiens, C16:0, C16:0) (MNXM145894; biggM:dag_hs_16_0_16_0)

The same reaction in each source database:
- BiGG: CMP C9H12N3O8P + H+ + Phosphatidylethanolamine (homo sapiens, C16:0, C16:0) = CDPethanolamine C11H19N4O11P2 + Diacylglycerol (homo sapiens, C16:0, C16:0)

Names: Ethanolamine phosphotransferase (C16:0,C16:0)

Source identifiers: BiGG CEPTE_16_0_16_0
MetaNetX MNXR96612
